Proposed model for PAO-derived H2O2 participation in stress and development
ABA-dependent amine oxidases-derived H2O2 affects stomata conductance. Paschalidis A Konstantinos, et al. Plant Signal Behav. 2010 Sep;5(9):1153-1156. PMC3115092, Figure 2

Proposed model for PAO-derived H2O2 participation in stress and development. That PAO correlates with development was previously highlighted by Paschalidis and Roubelakis-Angelakis, and Paschalidis et al. During development, intrinsic clues induce PA catabolism and generation of H2O2. This molecule seems to act as signal to activate Ca2+ channels, and stomata closure (herein). Higher Spd titers or increased PAO activity results to high levels of H2O2 that activate Ca2+ channels, but the Ca2+ influx is either not restricted or the influx is exceedingly high leading to deleterious effects. Under stress, PA exodus into the apoplast is signaled where it is oxidized by PAO. The generated H2O2 induces either expression of tolerance-effector genes or the PCD syndrome. The decision depends both, on the size of the H2O2 and on the restoration of intracellular PA homeostasis, which is brought about by the simultaneous induction of the PA biosynthetic genes. All the previous reinforce the view that only optimal oxidation of Spd by PAO can lead to normal molecular responses. Moreover, in the case of the control of cation channels the back-conversion pathway seems to possess significant role, but yet a role for this pathway in other responses, like effector-genes induction remains to be established.
